Organism: Stutzerimonas stutzeri (strain A1501) (Pseudomonas stutzeri)

Sub-pathway: L-glutamate 5-semialdehyde from L-glutamate
Step 1 of 2: Glutamate 5-kinase, gene proB (PST_0959), UniProt A4VI55, EC 2.7.2.11
  L-glutamate + ATP = L-glutamyl 5-phosphate + ADP [RHEA:14877]
  Location: Cytoplasm
  Function: Catalyzes the transfer of a phosphate group to glutamate to form L-glutamate 5-phosphate.
  Evidence for the pathway: by sequence model
Step 2 of 2: Gamma-glutamyl phosphate reductase, gene proA (PST_3785), UniProt A4VR07, EC 1.2.1.41
  L-glutamate 5-semialdehyde + phosphate + NADP(+) = L-glutamyl 5-phosphate + NADPH + H(+) [RHEA:19541]
  Location: Cytoplasm
  Evidence for the pathway: by sequence model

Pathway: L-proline biosynthesis (amino-acid biosynthesis) in Stutzerimonas stutzeri (strain A1501) (Pseudomonas stutzeri).
